Pathway figure: Signal transduction pathways leading to increased HIF-1A protein levels
Paper: ADAPTIVE AND MALADAPTIVE CARDIORESPIRATORY RESPONSES TO CONTINUOUS AND INTERMITTENT HYPOXIA MEDIATED BY HYPOXIA-INDUCIBLE FACTORS 1 AND 2. Nanduri R. Prabhakar, et al. Physiol Rev. ;92(3):967-1003. PMC3893888, F4
Candidate Homo sapiens genes, from OCR of the figure and alias matching: TSC2, TSC1, RHEB

Caption: Signal transduction pathways leading to increased HIF-1α protein levels. Activation of protein tyrosine kinases (PTKs) by mutation or ligand binding leads to signaling via the phosphatidylinositol 3-kinase (PI3K) pathway (green) and MAP kinase pathway (purple) that ultimately stimulates the activity of eukaryotic translation initiation factor 4E (eIF-4E) or blocks the activity of its inhibitor, eIF-4E binding protein 1 (4E-BP1), leading to increased translation of HIF-1α mRNA into protein.
